MNXR206015: reaction in the MetaNetX namespace

Reaction: PMF [side 1] + losartan-2-N-beta-D-glucuronide [side 1] = PMF [side 2] + losartan-2-N-beta-D-glucuronide [side 2]
Mass and charge balanced. Transport between compartments.
Compounds:
- PMF (MNXM01; mnx:PMF), H, charge 1, SMILES [H+]
- losartan-2-N-beta-D-glucuronide (MNXM127424; chebi:149507), C28H30ClN6O7, charge -1, SMILES CCCCC1=NC(Cl)=C(CO)N1CC1=CC=C(C2=CC=CC=C2C2=NN([C@@H]3O[C@H](C(=O)[O-])[C@@H](O)[C@H](O)[C@H]3O)N=N2)C=C1

The same reaction in each source database:
- VMH LSTNM7t2: h [extracellular] + Losartan-N2-glucuronide / Losartan-M7 [extracellular] => h [cytosol] + Losartan-N2-glucuronide / Losartan-M7 [cytosol]
- VMH LSTNM7t2pp: h [periplasm] + Losartan-N2-glucuronide / Losartan-M7 [periplasm] => h [cytosol] + Losartan-N2-glucuronide / Losartan-M7 [cytosol]
